Compound: alpha-Guaiene
KEGG compound C20161

Properties:
  Formula: C15H24
  Exact mass: 204.1878
  Mol weight: 204.35

Reactions:
  trans,trans-Farnesyl diphosphate <=> alpha-Guaiene + Diphosphate (R09887, EC 4.2.3.87)

Classification:
  Phytochemical compounds > Terpenoids > Sesquiterpenoids (C15) > Eudesmanes

Cross-references:
  CAS: 3691-12-1
  PubChem: 163311904
  KNApSAcK: C00020377
